Pathway figure: Tryptophan Production Maximization in a Fed-Batch Bioreactor with Modified E. coli Cells, by Optimizing Its Operating Policy Based on an Extended Structured Cell Kinetic Model
Paper: Tryptophan Production Maximization in a Fed-Batch Bioreactor with Modified E. coli Cells, by Optimizing Its Operating Policy Based on an Extended Structured Cell Kinetic Model. Gheorghe Maria, et al. Bioengineering (Basel). 2021 Dec;8(12):210. PMC8698263, F1

Caption: Simplified representation of the CCM pathway in E. coli of Edwards and Palsson [] (i.e., the wild cell, including the PTS-system). Fluxes characterizing the membrane transport [Metabolite(e) ↔ Metabolite(c)] and the exchange with environment are omitted from the plot (see [] for details and explanations regarding the numbered reactions). Notations: [e] = environment; [c] = cytosol. Adapted from Maria et al. [] with the courtesy of CABEQ Jl. The considered 72 metabolites, the stoichiometry of the 95 numbered reactions, and the net fluxes for specified conditions are given by Maria et al. []. The left rectangle indicates the chemical node inducing glycolytic oscillations [,]. Notations [+] and [−] denote the feedback positive and negative regulatory loops, respectively. GLC = “glucose”. See the abbreviation list for species names; V1–V6 = lumped reaction rates discussed in the .
